Automatic matches of the figure's words to Homo sapiens gene names (unchecked): CD40, NPS, BCR, CD4, IFNG

Caption: Applied and experimental bacterial vaccines. Today, established bacterial vaccines that are in use are the immunizations with WCA, recombinant proteins including toxoids, polysaccharide/protein conjugates, live attenuated vaccines (LAV), and, since the last few years, also bacterial outer membrane vesicles (OMVs). Vaccination with WCA, bacterial ghosts (BGs), and recombinant proteins/toxoids predominantly results in the processing of protein components for the presentation via MHCII and the activation predominantly of CD4+ T cells. In addition, antigen-specific activated B cells produce high-affinity IgG antibodies with the help of CD4+ T cells, and a memory response is induced. In the case of polysaccharide/protein conjugates, the carrier protein serves as the protein component that can be recognized by CD4+ T cells. This enables B cells to produce high-affinity IgG antibodies against the polysaccharide instead of the production of low-affinity IgM without T cell help. Immunization against intracellular bacterial pathogens requires the activation of cytotoxic CD8+ T cells, which is usually not efficiently achieved with these methods. Antigens recognized by CD8+ T cells predominantly derive from cytosolic proteins that are degraded by the proteasome and further processed for the presentation via MHCI. A major difficulty of efficient vaccination against intracellular bacterial pathogens lies in the introduction of immunogens into the cytosol of host cells. This can be achieved by the use of OMVs, LAV, viral vectors, bacterial vectors, immunization with DNA or mRNA, and the use of the T3SS translocation system of bacteria such as Salmonella. Immunization with OMVs and LAV results in both antigen presentation by MHCII and MHCI molecules for the activation of CD4+ and CD8+ T cells, whereby the mechanisms of MHCI presentation in the case of OMV immunization are not well understood and may be a result of cross presentation, either by the release of proteins from the lysosome into the cytosol or by fusion of lysosomes with MHCI-containing vesicles. LAV may release proteins into the cytosol. In addition, surface proteins may be accessible to the proteasome for processing via the MHCI presentation pathway. The most frequently used viral vectors for vaccination are adenoviruses and modified vaccinia virus Ankara (MVA). Adenoviruses translocate their double-stranded (ds) DNA genome into the nucleus of non-dividing cells for replication. Viral mRNA transcription products are exported into the cytosol of the infected cells where ribosomal translation occurs. In contrast, MVA, which also carries a dsDNA genome, has a unique replication cycle that is restricted to the cytosol. In both cases, proteins are expressed in the cytosol of infected cells, which has also been shown for bacterial vectors that carry plasmid DNA with eukaryotic expression cassettes for the expression of immunogens. Cytosolic protein expression is also achieved by the direct transfection of target cells with either DNA or mRNA. While mRNA is transferred directly into the cytosol for protein translation, DNA has to enter the nucleus of the target cell for transcription, which is usually more efficiently achieved with viral vectors. Finally, a rather experimental approach to the introduction of antigens into the cytosol of target cells is the use of recombinant attenuated bacteria such as Salmonella that possess a T3SS translocation system. This system allows active and direct injection of proteins into the cytosol of target cells. In contrast to the use of WCA and LAV, all other methods generally require knowledge of the immunogenic determinants of the pathogen to prepare recombinant vaccines.
Paper: Vaccination against Bacterial Infections: Challenges, Progress, and New Approaches with a Focus on Intracellular Bacteria. Anke Osterloh. Vaccines (Basel). 2022 May;10(5):751. PMC9144739, F2
Pathway figure: Vaccination against Bacterial Infections: Challenges, Progress, and New Approaches with a Focus on Intracellular Bacteria
